# S phase cyclin A-associated protein in the endoplasmic reticulum
KEGG ortholog K24869
Symbol: SCAPER

## Diseases
  Syndromic intellectual developmental disorder (H02463)

## Functional classification
  KEGG Orthology (KO) > Brite Hierarchies > Protein families: signaling and cellular processes > Cilium and associated proteins
  Cilium and associated proteins > Primary cilia and associated proteins > Other primary cilia associated proteins

## Genes in model organisms
  Homo sapiens (human): SCAPER
  Mus musculus (house mouse): Scaper
  Drosophila melanogaster (fruit fly): ssp3
  Caenorhabditis elegans (nematode): scpr-1
  Rattus norvegicus (rat): Scaper
  Danio rerio (zebrafish): scaper
  Oryza sativa japonica (Japanese rice): 4340596

## References
  Tsang WY et al. SCAPER, a novel cyclin A-interacting protein that regulates cell cycle progression. J Cell Biol 178:621-33 (2007) doi:10.1083/jcb.200701166
